Curated chemical-gene interactions, Comparative Toxicogenomics Database
Organism: Homo sapiens

The compound affects the activity of protein:
- TP53 (PMID 35435491)

Compound: N-butyl-N'-nitro-N-nitrosoguanidine (MeSH C039427)
